Relations of Homo sapiens CPN2 in Comparative Toxicogenomics Database, through Pathway Commons
This database curates links between chemicals and genes. Its gene-to-gene pairs are inferred by rule, often only because both genes are linked to the same chemical, so the cited papers may not show a direct effect.

CPN2 has its expression controlled by ESR2 [PMID 20404318].
CPN2 has its state changed by CA1 [PMID 23720494, 23896426]; EGF [PMID 1502195, 23896426]; HSPA1B [PMID 16513158, 23896426]; IFNA1 [PMID 16005709, 23896426]; IFNA13 [PMID 16005709, 23896426]; IFNG [PMID 19306086, 23896426]; IL1A [PMID 1502195, 9278552, 23896426]; IL1B [PMID 1502195, 23896426]; IL6 [PMID 16513158, 20471814, 21333594, 23896426]; LEP [PMID 10965932, 23896426]; MCOLN1 [PMID 20864526, 23896426]; MIR182 [PMID 22045813, 23896426]; MIR183 [PMID 22045813, 23896426]; MIR96 [PMID 22045813, 23896426]; NBDY [PMID 23720494, 23896426]; NGB [PMID 19154338, 23896426]; PPCDC [PMID 23720494, 23896426]; PSEN1 [PMID 21239495, 23896426]; SLC11A2 [PMID 19306086, 23896426]; SLC30A1 [PMID 18615482, 23896426]; SLC30A2 [PMID 17065149, 17126599, 17349999, 19494234, 19496757, 23896426]; SLC30A3 [PMID 17349999, 23896426]; SLC30A5 [PMID 17234632, 23896426]; SLC30A8 [PMID 16984975, 23896426]; SLC39A1 [PMID 11301334, 12888280, 14525987, 15322118, 17126599, 23896426 and 1 more].
CPN2 has its state changed by SLC39A4 [PMID 12801924, 14709598, 15322118, 17126599, 17202136, 23896426]; SLC39A6 [PMID 12839489, 17126599, 18272141, 23896426]; SLC39A8 [PMID 18390834, 23896426]; TNF [PMID 7532385, 16513158, 19306086, 23896426]; TRPM7 [PMID 23896426, 30770447]; TRPV5 [PMID 23896426, 23968883]; TRPV6 [PMID 21146870, 23896426].
CPN2 is affected by 17beta-estradiol [PMID 20404318]; 2,4-dibromophenyl 2,4,6-tribromophenyl ether [PMID 31675489]; 3,3',5,5'-tetrabromobisphenol A [PMID 31675489]; CGP 52608 [PMID 28238834]; Mercury [PMID 22030286]; Phosphorus [PMID 17715259]; Zinc deficiency [PMID 18356318]; aflatoxin B1 [PMID 19770486, 20106945, 27153756]; benzo[a]pyrene [PMID 19770486, 27901495, 30157460, 32234424]; bisphenol A [PMID 31601247, 31675489]; copper(II) sulfate [PMID 19549813]; cyclosporin A [PMID 20106945, 25562108, 27989131]; decabromodiphenyl ether [PMID 31675489]; dicrotophos [PMID 28302478]; formaldehyde [PMID 27905399]; fulvestrant [PMID 31601247]; methylisothiazolinone [PMID 31629900]; paracetamol [PMID 21420995, 26690555, 29067470]; paricalcitol [PMID 17715259]; quercetin [PMID 21632981]; triclosan [PMID 30510588]; valproic acid [PMID 29154799].
CPN2 is in a complex with RORA.